A human disease entry

## Genes
* CCR5 (resistance) (C-C motif chemokine receptor 5)
* CCR2 (resistance) (C-C motif chemokine receptor 2)
* TLR3 (resistance) (toll like receptor 3)
* CXCL12 (resistance) (C-X-C motif chemokine ligand 12)
* CCL2 (resistance) (C-C motif chemokine ligand 2)
* CCL3 (resistance) (C-C motif chemokine ligand 3)
* CCL11 (resistance) (C-C motif chemokine ligand 11)
* IL10 (susceptibility) (interleukin 10)
* CD209 (susceptibility) (CD209 molecule)
* HLA-C (susceptibility) (major histocompatibility complex, class I, C)
* CCL3L1 (susceptibility) (C-C motif chemokine ligand 3 like 1)
* IFNG (rapid progression) (interferon gamma)
* CX3CR1 (rapid progression) (C-X3-C motif chemokine receptor 1)
* CXCR1 (slow progression) (C-X-C motif chemokine receptor 1)
* IL4R (slow progression) (interleukin 4 receptor)
* CCL5 (delayed/rapid progression) (C-C motif chemokine ligand 5)
* KIR3DL1 (delayed/rapid progression) (killer cell immunoglobulin like receptor, three Ig domains and long cytoplasmic tail 1)

## Pathogens
* Human immunodeficiency virus 1 (HIV-1)
* Human immunodeficiency virus 2 (HIV-2)

## Pathways
* Cytokine-cytokine receptor interaction (hsa04060)
* Viral protein interaction with cytokine and cytokine receptor (hsa04061)
* Chemokine signaling pathway (hsa04062)
* Toll-like receptor signaling pathway (hsa04620)
* IGSF CAM signaling (hsa04517)

## Networks
* Human immunodeficiency virus 1 (HIV-1) (nt06161)
* TNF signaling (nt06516)
* TLR signaling (nt06517)
* CGAS-STING signaling (nt06520)
* Apoptosis (nt06524)
* Chemokine signaling (nt06533)
* IgSF CAM signaling (nt06546)

## Drugs
* Somatropin
* Saquinavir mesylate
* Indinavir sulfate
* Ritonavir
* Nelfinavir mesylate
* Fosamprenavir calcium
* Atazanavir sulfate
* Tipranavir
* Darunavir ethanolate
* Darunavir propylene glycolate
* Zidovudine
* Didanosine
* Stavudine
* Lamivudine
* Abacavir sulfate
* Tenofovir disoproxil fumarate
* Emtricitabine
* Nevirapine
* Delavirdine mesylate
* Efavirenz
* Etravirine
* Rilpivirine hydrochloride
* Doravirine
* Raltegravir potassium
* Elvitegravir
* Dolutegravir sodium
* Cabotegravir sodium
* Zidovudine and lamivudine
* Abacavir sulfate and lamivudine
* Emtricitabine and tenofovir disoproxil
* Abacavir, lamivudine and zidovudine
* Lamivudine, nevirapine and zidovudine
* Efavirenz, emtricitabine and tenofovir disoproxil
* Rilpivirine hydrochloride, tenofovir disoproxil fumarate and emtricitabine
* Elvitegravir, cobicistat, emtricitabine and tenofovir disoproxil
* Lopinavir and ritonavir
* Efavirenz, lamivudine and tenofovir disoproxil fumarate
* Lamivudine and tenofovir disoproxil
* Dolutegravir, abacavir and lamivudine
* Darunavir and cobicistat
* Atazanavir and cobicistat
* Emtricitabine and tenofovir alafenamide
* Elvitegravir, cobicistat, emtricitabine and tenofovir alafenamide
* Emtricitabine, rilpivirine and tenofovir alafenamide
* Bictegravir, emtricitabine and tenofovir alafenamide
* Dolutegravir sodium and rilpivirine hydrochloride
* Darunavir, cobicistat, emtricitabine and tenofovir alafenamide
* Doravirine, lamivudine and tenofovir disoproxil
* Dolutegravir and lamivudine
* Enfuvirtide
* Maraviroc (CCR5-tropic)
* Ibalizumab
* Fostemsavir tromethamine
* Lenacapavir sodium
* Cobicistat
* Cabotegravir and rilpivirine

Name of this disease: HIV infection
KEGG disease H01563
Category: Viral infectious disease

The human immunodeficiency virus (HIV) is a lentivirus (a subgroup of retrovirus) that causes HIV infection and over time acquired immunodeficiency syndrome (AIDS). Two types of HIV has been characterized. HIV-1 is the most virulent and pathogenic strain. Worldwide, the predominant virus is HIV-1. The relatively uncommon HIV-2 type is concentrated in West Africa and is rarely found elsewhere. Infection with HIV occurs by transfer of blood, semen, and breast milk. The identification of HIV as the causative agent of AIDS catalyzed efforts to develop antiviral agents. The licenced anti-HIV drugs fall into some categories: reverse transcriptase inhibitors (NRTIs and NNRTIs), integrase inhibitors, protease inhibitors (PIs), fusion inhibitors (FIs), and coreceptor inhibitors. The advent of highly active antiretroviral therapy (HAART) as the standard of care for the treatment of HIV infection was seminal in reducing the morbidity and mortality associated with HIV infection and progression to AIDS. Combination antiretroviral therapy dramatically suppresses HIV replication and reduces the plasma HIV-1 viral load, resulting in significant reconstitution of the immune system. Genetic susceptibility to HIV infection and AIDS progression is variable among individuals and populations, and in part genetically determined. Genetic variants of genes encoding HIV co-receptors and their chemokine ligands have been described, and some of these variants were associated with resistance to HIV infection and/or disease progression.

## Disease pathway maps
* Human immunodeficiency virus 1 infection (hsa05170)

## Classification
* Human diseases in ICD-11 classification > 01 Certain infectious or parasitic diseases > Human immunodeficiency virus disease > 1C62  Human immunodeficiency virus disease without mention of tuberculosis or malaria
* Pathway-based classification of diseases > Signal transduction > nt06516  TNF signaling
* Pathway-based classification of diseases > Cellular process > nt06524  Apoptosis
* Pathway-based classification of diseases > Cellular process > nt06546  IgSF CAM signaling
* Pathway-based classification of diseases > Immune system > nt06517  TLR signaling
* Pathway-based classification of diseases > Immune system > nt06520  CGAS-STING signaling
* Pathway-based classification of diseases > Immune system > nt06533  Chemokine signaling
* Genome-based classification of infectious diseases > Viral infections > Infections caused by ssRNA-RT viruses

## Comment
* See also H00406 Acquired immunodeficiency syndrome (AIDS).

## Cross-references
* ICD-11: 1C62
* MeSH: D015658
* OMIM: 609423

## References
* Yousaf MZ et al. The epidemic of HIV/AIDS in developing countries; the current scenario in Pakistan. Virol J 8:401 (2011) doi:10.1186/1743-422X-8-401
* An P and Winkler CA. Host genes associated with HIV/AIDS: advances in gene discovery. Trends Genet 26:119-31 (2010) PMID:20149939 [CCR5]
* Arenzana-Seisdedos F and Parmentier M. Genetics of resistance to HIV infection: Role of co-receptors and co-receptor ligands. Semin Immunol 18:387-403 (2006) PMID:16978874 [CCR5, CCR2, CX3CR1, CCL3, CCL4, CCL5, CXCL12]
* O'Brien SJ and Nelson GW. Human genes that limit AIDS. Nat Genet 36:565-74 (2004) PMID:15167933 [CCR5, CCR2, CCL5, CXCL12, CXCR6, CCL2, CCL7. CCL11, IL10]
* Sironi M et al. A common polymorphism in TLR3 confers natural resistance to HIV-1 infection. J Immunol 188:818-23 (2012) PMID:22174453 [TLR3]
* Shin HD et al. Genetic restriction of HIV-1 pathogenesis to AIDS by promoter alleles of IL10. Proc Natl Acad Sci U S A 97:14467-72 (2000) PMID:11121048 [IL10]
* Martin MP et al. Association of DC-SIGN promoter polymorphism with increased risk for parenteral, but not mucosal, acquisition of human immunodeficiency virus type 1 infection. J Virol 78:14053-6 (2004) PMID:15564514 [CD209]
* Bardeskar NS et al. Human leukocyte antigen (HLA)-C and its association with HIV-1 transmission in discordant couple and mother-to-child cohorts. Immunogenetics 70:633-638 (2018) PMID:30128812 [HLA-C]
* Urban TJ et al. CCL3L1 and HIV/AIDS susceptibility. Nat Med 15:1110-2 (2009) PMID:19812560 [CCL3L1]
* An P et al. A tumor necrosis factor-alpha-inducible promoter variant of interferon-gamma accelerates CD4+ T cell depletion in human immunodeficiency virus-1-infected individuals. J Infect Dis 188:228-31 (2003) PMID:12854077 [IFNG]
* Faure S et al. Rapid progression to AIDS in HIV+ individuals with a structural variant of the chemokine receptor CX3CR1. Science 287:2274-7 (2000) PMID:10731151 [CX3CR1]
* Vasilescu A et al. A haplotype of the human CXCR1 gene protective against rapid disease progression in HIV-1+ patients. Proc Natl Acad Sci U S A 104:3354-9 (2007) PMID:17360650 [CXCR1]
* Soriano A et al. Polymorphisms in the interleukin-4 receptor alpha chain gene influence susceptibility to HIV-1 infection and its progression to AIDS. Immunogenetics 57:644-54 (2005) PMID:16189667 [IL4R]
* Carrington M et al. KIR-HLA intercourse in HIV disease. Trends Microbiol 16:620-7 (2008) PMID:18976921 [KIR3DL1]
